Pathway figure: Sensing the immune microenvironment to coordinate T cell metabolism, differentiation & function
Paper: Sensing the immune microenvironment to coordinate T cell metabolism, differentiation & function. Emily B. Heikamp, et al. Semin Immunol. ;24(6):414-420. PMC3582714, Figure 1
Possible Homo sapiens genes, matched automatically to the figure's text: TSC2, TSC1, RICTOR, RHEB, MYC, HIF1A, G6PD

Caption: The mammalian target of rapamycin (mTOR) associates with distinct sets of adaptor proteins to form the mTORC1 and mTORC2 signaling complexes. Growth factors, cytokines and comstimulation activate mTORC1 via PI3K activation, while amino acids activate the Ragulator complex (RagA–D). Oxygen and energy availability control mTORC1 via the regulation of AMPK. mTORC1 in turn promotes glycolysis, glutaminolysis, lipid and cholesterol biosynthesis, and the oxidative arm of the pentose phosphate pathway. The canonical downstream targets of mTORC1 include 4E-BP1 and S6 Kinase. While 4E-BP1 regulates the transcription factors HIF-1α and Myc, it appears that S6 Kinase regulates SREBP1/2. mTORC2 is activated by its association with ribosomes and inhibited by endoplasmic reticulum (ER) stress. Akt is activated downstream of mTORC2, but Akt also negatively regulates TSC1/2 upstream of mTORC1. Akt phosphorylates and negatively regulates the Foxo transcription factors, which have been implicated in cell survival and migration. Akt also activates key enzymes in the glycolytic pathway, while simultaneously inhibiting gluconeogenesis through regulation of Foxo transcription factors.
